NrdR regulon
Rhizobium sp. NGR234, RegPrecise 3

Biological process: Deoxyribonucleotide biosynthesis
Effector: Deoxyribonucleotides
Regulator family: NrdR
Regulator locus tag: NGR_c09580
Regulog: NrdR - Rhizobiales
Regulator type: Transcription factor
Regulation mode: repressor
Size: 1 genes in 1 operons
Method: comparative genomics reconstruction; positions are relative to the first gene's start codon

Regulated operons:
Operon nrdJ
  Sites: ACACAAGATATAGCGC at -400 (score 4.8); ATACTATATTTAGTGT at -155 (score 5.5); CCACAAGATACTGGAG at -124 (score 4.2)
  nrdJ (NGR_c15550): Ribonucleotide reductase of class II (coenzyme B12-dependent) (EC 1.17.4.1)
